PDCD4: innate immunity interactions
Curated in InnateDB. Organism: Homo sapiens.

- BTRC interacts with PDCD4 (physical association). anti tag coimmunoprecipitation, kidney cell line, PMID 17053147; affinity chromatography technology, PMID 17053147; affinity chromatography technology, PMID 18296647; affinity chromatography technology, PMID 23056346; affinity chromatography technology, PMID 22586265; affinity chromatography technology, PMID 22669845
- Complex of 3 interactors (ubiquitination reaction; RPS6KB1 as enzyme, PDCD4 as enzyme target, RPS6KB1 as enzyme). enzymatic study, PMID 17053147
- PDCD4 interacts with ELAVL1 (physical association; PDCD4 rna). anti bait coimmunoprecipitation, epithelial cell, cervical cancer cell line, PMID 19322201
- Phosphorylation of PDCD4 by AKT1 (phosphorylation reaction; AKT1 as enzyme, PDCD4 as enzyme target). protein kinase assay, PMID 16357133
- Phosphorylation of PDCD4 by RPS6KB1 (phosphorylation reaction; RPS6KB1 as enzyme, PDCD4 as enzyme target). protein kinase assay, PMID 17053147